Pathway: molybdopterin biosynthesis
Organism: Burkholderia vietnamiensis (strain G4 / LMG 22486) (Burkholderia cepacia (strain R1808))

Class: Cofactor biosynthesis

Member: Cyclic pyranopterin monophosphate synthase, gene moaC (Bcep1808_2753), UniProt A4JHJ1, EC 4.6.1.17
  (8S)-3',8-cyclo-7,8-dihydroguanosine 5'-triphosphate = cyclic pyranopterin phosphate + diphosphate [RHEA:49580]
  Function: Catalyzes the conversion of (8S)-3',8-cyclo-7,8-dihydroguanosine 5'-triphosphate to cyclic pyranopterin monophosphate (cPMP).
  Evidence for the pathway: by sequence model
